SynGO synapse annotation of Icam5
Organism: Mus musculus
Type: Gene Ontology causal activity model
Rationale: Figure 2. Confocal imaging of cultured mouse hippocampal neurons at DIV14 that were double-immunostained for TLCN (ICAM5) and MAP-2 (dendritic marker), show localization of TLCN (ICAM5) on dendritic filopodia. Figure 4f,j. Analogously, triple-immunostaining for TLCN (ICAM5), PSD95 (DLG4) and synaptophysin (SYP) at DIV14,21,28 shows partial overlap that suggests postsynaptic localization. Figure 4o,p. "Double immunostaining of Bassoon (magenta) and TLCN (green). At 14 DIV, Bassoon-positive presynaptic clusters are frequently apposed to TLCN-positive filopodia." Figure 4s,t. "Double immunostaining of GABAA receptor (magenta) and TLCN (green). Clusters of GABAA receptor show no correlation with TLCN localization at both 14 DIV (S) and 21 DIV (T).". Experimental description: "Mouse hippocampal neuronal cultures were prepared essentially as described previously (Okabe et al., 1999, 2001)." "The antibodies used were as follows: rabbit polyclonal anti-TLCN recognizing the cytoplasmic tail peptide of TLCN (1:5000) (Sakurai et al., 1998); mouse monoclonal anti-TLCN recognizing the extracellular epitope of only rabbit TLCN (clone 271A6; 1:3000) (Mori et al., 1987); guinea pig polyclonal anti-TLCN/Fc recognizing the extracellular region of TLCN (1:3000) (S. Mitsui, M. Saito, K. Mori, and Y. Yoshihara, unpublished observations);"

Annotated activities:
1. activity of Icam5 [cell-based assay, confocal microscopy, immunodetection assay: PMID 16467526]
   occurs in: postsynapse (part of glutamatergic synapse (part of hippocampal formation)) [PMID 16467526]

Gene products: Icam5